Ortholog: serine/threonine-protein phosphatase 6 regulatory subunit 3
KEGG ortholog K15501
Symbol: PPP6R3, SAPS3

Functional classification:
* KEGG Orthology (KO) > Brite Hierarchies > Protein families: metabolism > Protein phosphatases and associated proteins
* KEGG Orthology (KO) > Brite Hierarchies > Protein families: genetic information processing > DNA repair and recombination proteins
* Protein phosphatases and associated proteins > Protein serine/threonine phosphatases > Phosphoprotein phosphatases (PPPs) > Protein phosphatase-6 > Regulatory subunits
* DNA repair and recombination proteins > Eukaryotic type > DSBR (double strand breaks repair) > Other DSBR factors > Protein phosphatase 6

Genes in model organisms:
* Homo sapiens (human): PPP6R3
* Mus musculus (house mouse): Ppp6r3
* Drosophila melanogaster (fruit fly): fmt
* Arabidopsis thaliana (thale cress): AT1G07990, AT1G30470, AT2G28360, AT3G45190
* Rattus norvegicus (rat): Ppp6r3
* Danio rerio (zebrafish): ppp6r3
* Schizosaccharomyces pombe (fission yeast): ekc1
* Oryza sativa japonica (Japanese rice): 4327657, 4337029, 4339795

References:
* Douglas P et al. Protein phosphatase 6 interacts with the DNA-dependent protein kinase catalytic subunit and dephosphorylates gamma-H2AX. Mol Cell Biol 30:1368-81 (2010) doi:10.1128/MCB.00741-09
* Stefansson B and Brautigan DL. Protein phosphatase 6 subunit with conserved Sit4-associated protein domain targets IkappaBepsilon. J Biol Chem 281:22624-34 (2006) doi:10.1074/jbc.M601772200
